Ortholog: ATP-binding cassette, subfamily A (ABC1), member 6
KEGG ortholog K05649
Symbol: ABCA6

## Pathways
* ABC transporters (map02010)

## Functional classification
* KEGG Orthology (KO) > Brite Hierarchies > Protein families: signaling and cellular processes > Transporters
* Transporters > ABC transporters, eukaryotic type > ABCA (ABC1) subfamily > ABCA5, 6, 8, 9, 10 subgroups

## Genes in model organisms
* Homo sapiens (human): ABCA6
* Mus musculus (house mouse): Abca6
* Rattus norvegicus (rat): Abca6

## Cross-references
* TC: 3.A.1.211

## References
* Kaminski WE et al. ABCA6, a novel a subclass ABC transporter. Biochem Biophys Res Commun 285:1295-301 (2001) doi:10.1006/bbrc.2001.5326
